MNXR186151: reaction in the MetaNetX namespace

Reaction: (31R)-8,12-diethylbacteriochlorophyllide d (MNXM1100585) + S-adenosyl-L-methionine (MNXM1363767) = (31R)-8,12-diethylbacteriochlorophyllide c (MNXM1100624) + S-adenosyl-L-homocysteine (MNXM1102167) + H(+) (MNXM1)
Mass and charge balanced.
Compounds:
- (31R)-8,12-diethylbacteriochlorophyllide d (MNXM1100585; seedM:cpd33081), C34H36MgN4O4, charge -1, SMILES CCC1=C(C)C2=CC3=C([C@@H](C)O)C(C)=C4C=C5[C@@H](C)[C@H](CCC(=O)[O-])C6=C7CC(=O)C8=C7N7C(=C8CC)C=C1N2~[Mg]7(N43)N56
- S-adenosyl-L-methionine (MNXM1363767; chebi:59789), C15H23N6O5S, charge 1, SMILES C[S+](CC[C@H]([NH3+])C(=O)[O-])C[C@H]1O[C@@H](N2C=NC3=C2N=CN=C3N)[C@H](O)[C@@H]1O
- (31R)-8,12-diethylbacteriochlorophyllide c (MNXM1100624; seedM:cpd33340), C35H38MgN4O4, charge -1, SMILES CCC1=C(C)C2=CC3=C([C@@H](C)O)C(C)=C4C(C)=C5[C@@H](C)[C@H](CCC(=O)[O-])C6=C7CC(=O)C8=C7N7C(=C8CC)C=C1N2~[Mg]7(N34)N56
- S-adenosyl-L-homocysteine (MNXM1102167; chebi:57856), C14H20N6O5S, charge 0, SMILES NC1=NC=NC2=C1N=CN2[C@@H]1O[C@H](CSCC[C@H]([NH3+])C(=O)[O-])[C@@H](O)[C@H]1O
- H(+) (MNXM1; mnx:PROTON), H, charge 1, SMILES [H+]

The same reaction in each source database:
- ModelSEED rxn45172: S-Adenosyl-L-methionine + (31R)-8,12-diethylbacteriochlorophyllide d = S-Adenosyl-homocysteine + H+ + (31R)-8,12-diethylbacteriochlorophyllide c
